Text mining of the figure suggests these Homo sapiens genes: SMAD6, SMAD7, TGFBR1, SMAD5, SMAD3, SMAD9, TGFB2, TGFB1, TGFBR2, SMAD4, SMAD1, TGFB3, SMAD2

Caption: Targeting the TGF-β signaling pathway in cancer. Various molecular mechanisms by which TGF-β signaling is targeted for therapeutic gain are depicted. TGF-β inhibitory targeting agents (), including TβRI kinase inhibitors, AON targeting ligand or receptor gene expression, and antibodies interfering with ligand-receptor interactions, have been developed to curtail excessive TGF-β pathway activation. Inhibitory signals are indicated with inhibitory red arrows; Stimulatory signals are indicated with green arrows.
Paper: TGF-β-Mediated Epithelial-Mesenchymal Transition and Cancer Metastasis. Yang Hao, et al. Int J Mol Sci. 2019 Jun;20(11):2767. PMC6600375, F7
Pathway figure: Targeting the TGFB signaling pathway in cancer
